EC 3.2.1.18: exo-alpha-sialidase (BRENDA) (part 3 of 21)
Reaction: colominic acid + H2O = sialic acid + lactose

Protein (continued):
- NEU1 (Q99519); Homo sapiens [Magesh 2008, Bonardi 2014a]
- NEU1 (Q99519) (isoform Neu1); Homo sapiens [Yogalingam 2008]
- NEU1 (Q99519), NEU3 (Q9UQ49); Homo sapiens [Nan 2007, Wang 2009b, Cross 2012]
- NEU2 (Q9Y3R4); Homo sapiens [Chavas 2005, Khedri 2012, Mozzi 2012]
- NEU3 (O97859) (brain); Bos taurus [Miyagi 1999]
- NEU3 (Q9UQ49); Homo sapiens [Yamaguchi 2006, Moon 2007, Yoshizumi 2007, Albohy 2010, Albohy 2015, Bonardi 2014b]
- NEU4 (Q8WWR8), NEU1 (Q99519), NEU3 (Q9UQ49), NEU2 (Q9Y3R4); Homo sapiens [Magesh 2009]
- NEU4 (Q8WWR8), NEU3 (Q9UQ49), NEU2 (Q9Y3R4); Homo sapiens [Magesh 2006]
- O44049; Trypanosoma rangeli [Watts 2006, Demir 2009]
- Q5L868; Bacteroides fragilis, Bacteroides fragilis NCTC 9343 [Guo 2018]
- Q6DPL4 (A/Vietnam/1194/2004); influenza A virus H5N1 [Du 2018]
- Q9W8Z8; Avian orthoavulavirus 1 La Sota [Hu 2010]
- sia-AU (Q5W7Q2); Paenarthrobacter ureafaciens [Christensen 2005]
- TDE_0471 (Q73QH2); Treponema denticola, Treponema denticola ATCC 35405 [Kurniyati 2013]
- TS1 (Q7YZT3) (11 isozymes of trans-sialidase 1, gene TS1); Trypanosoma congolense [Kim 2011]

Reaction and mechanism:
- colominic acid + H2O = sialic acid + lactose (active site, Arg498, Glu258, Tyr317, and Tyr262 are catalytic residues, with the aromatic ring of the latter being important for function); Avian orthoavulavirus 1 [Ferreira 2004]
- colominic acid + H2O = sialic acid + lactose (catalytic chemistry involves the formation of a covalent intermediate with an active site tyrosine nucleophile); Trypanosoma rangeli [Watts 2006]
- colominic acid + H2O = sialic acid + lactose (catalytic mechanism, overview); Homo sapiens [Albohy 2010]
- colominic acid + H2O = sialic acid + lactose (enzyme does not act on 4-O-acetylated sialic acids); Patiria pectinifera [Iriyama 2000]
- colominic acid + H2O = sialic acid + lactose (exo-glycosidase); Trichomonas vaginalis, Arthrobacter sp., Paenarthrobacter ureafaciens, Vibrio cholerae serotype O1, Corynebacterium diphtheriae, Corynebacterium ulcerans, Paeniclostridium sordellii, Glutamicibacter nicotianae, Streptococcus sp., Clostridium chauvoei, Pasteurella multocida, Erysipelothrix rhusiopathiae [Abrashev 2000]
- colominic acid + H2O = sialic acid + lactose (exo-glycosidase, active center contains essential cysteine residues); Micromonospora viridifaciens [Abrashev 2000]
- colominic acid + H2O = sialic acid + lactose (exo-glycosidase, the active center contains essential cysteine residues); Clostridium perfringens [Abrashev 2000]
- colominic acid + H2O = sialic acid + lactose (ping-pong bi-bi kinetic mechanism. Residue D59 functions as acid/base catalyst, and Y342 as active site nucleophile); Trypanosoma cruzi [Damager 2008]
- colominic acid + H2O = sialic acid + lactose (reaction and kinetic mechanisms); influenza A virus [Chou 2000]
- colominic acid + H2O = sialic acid + lactose (trans-sialidase preferring the transfer of sialic acids from sialoglycoconjugates to beta-galactosyl acceptor molecules, ping-pong, double diplacement catalytic mechanism, Tyr342 is important, Asp59 is the acid/base residue, enzyme-substrate complex structure, covalent sialyl-enzyme intermediate); Trypanosoma cruzi [Amaya 2004]

Natural substrates and products:
- NanB may contribute to Strreptococcus pneumoniae colonization and pathogenesis; Streptococcus pneumoniae [Burnaugh 2008]
- Streptococcus pneumoniae is able to utilize complex N-linked human glycoconjugates as a sole source of carbon to sustain growth and efficient growth is dependent upon the sequential deglycosylation of the glycoconjugate substrate by pneumococcal exoglycosidases NanA, BgaA, and StrH. The second pneumococcal neuraminidase, NanB, is involved in the deglycosylation of host glycoconjugates and NanB activity can partially compensate for the loss or dysfunction of NanA; Streptococcus pneumoniae [Burnaugh 2008]
- endoNF is therefore an inverting glycosidase; Escherichia phage K1F [Morley 2009]
- enzyme is involved in the metabolism of gangliosides; Cricetulus griseus [Muething 2001]
- enzyme is required for cellular signaling and for the production of cytokine interleukin-4 by activated T-lymphocytes, inherited enzyme defiency results in sialidosis or galactosialidosis, both severe metaboic disorders associated with lysosomal storage of oligosaccharides and glycopeptides; Homo sapiens [Lukong 2001]
- essential enzyme, bacterial enzymes may serve as a colonization and virulence factor or as an important tool for nutrification; Trichomonas vaginalis, Arthrobacter sp., Paenarthrobacter ureafaciens, Corynebacterium diphtheriae, Corynebacterium ulcerans, Glutamicibacter nicotianae, Streptococcus sp., Clostridium chauvoei, Pasteurella multocida, Micromonospora viridifaciens, Erysipelothrix rhusiopathiae [Abrashev 2000]
- essential enzyme, bacterial enzymes may serve as a colonization and virulence factor or as an important tool for nutrification, enzyme is responsible for decomposition of organic material in various biotopes; Paeniclostridium sordellii, Paeniclostridium sordellii G12 [Abrashev 2000]
- essential enzyme, enzyme containing culture filtrate possesses the ability to aggluinate and virus and shows receptor properties for erythrocytes, bacterial enzymes may serve as a colonization and virulence factor or as an important tool for nutrification; Clostridium perfringens [Abrashev 2000]
- essential enzyme, enzyme containing culture filtrate possesses the ability to agglutinate and virus and shows receptor properties for erythrocytes, bacterial enzymes may serve as a colonization and virulence factor or as an important tool for nutrification; Vibrio cholerae serotype O1 [Abrashev 2000]
- increased CD15 and decreased CD15s expression during myeloid differentiation is sialidase dependent. Both CD15s synthesis and sialidase activity are induced by CD44 ligation, but the increase in sialidase activity dominates, such that the overall expression pattern upon CD44 ligation is a decrease in CD15s expression with an accompanying increase in CD15. The observed increase in CD15 results predominantly from conversion of CD15s to CD15 on glycoproteins; Homo sapiens [Gadhoum 2008]
- most strains of Pasteurella multocida produce sialidase activity which may contribute to colonization of the respiratory tract by the mucosal pathogen, or for production of lesions in an actiev infection; Pasteurella multocida [Mizan 2000]
- most strains of Pasteurella multocida produce sialidase activity which may contribute to colonization of the respiratory tract by the mucosal pathogen, or for production of lesions in an active infection; Pasteurella multocida [Mizan 2000]
- neuraminidase causes the desialylation of both PDGF and IGF-1 receptors and diminishes the intracellular signals induced by the mitogenic ligands PDGF-BB and IGF-2; Homo sapiens [Hinek 2008]
- sialidase NEU3 shows high enzymatic specificity toward gangliosides; Homo sapiens [Bonardi 2014b]
- sialidase-3 is a key enzyme for ganglioside hydrolysis. Neu3 is an important regulator of insulin sensitivity and glucose tolerance; Homo sapiens [Yoshizumi 2007]
- the Neu3 gene represents a physiological modulator of vascular smooth muscle cells responses that may contribute to plaque instability in atherosclerosis; Homo sapiens [Moon 2007]
- the enzyme modifies the ganglioside pattern of adjacent cells, involved in cell-cell-interaction; Mus musculus [Papini 2004]
- the induction of hST3Gal V, which synthesizes ganglioside GM3 and reduction of Neu3 by phorbol 12-myristate 13-acetate, are linked for the expression of differentiation marker protein, CD41b surface antigen. Neu3 overexpression inhibits the PMA-induced ERK1/2 and p38 MAPK phosphorylation in the K-562 cells. Down-regulation of expression of CD41b surface antigen is dependent on expression of Neu3 gene. Neu3 inhibitor 2-deoxy-2,3-didehydro-D-N-acetylneuraminic acid induces morphological changes, showing megakaryocytic differentiation of K-562 cells, with expression of CD41b surface antigen, while specific glucosylceramide synthase inhibitor 1-phenyl-2-decanoylamino-3-morpholino-1-propanol inhibits megakaryocytic differentiation of K-562 cells; Homo sapiens [Jin 2008]
- 2'-(4-methylumbelliferyl)-alpha-D-N-acetylneuraminic acid + H2O -> ?; Streptococcus pneumoniae [Parker 2009]
- alpha(2-3)-sialyllactose + H2O -> sialic acid + lactose; Trypanosoma cruzi [Amaya 2004]
- alpha(2-3)sialyl-lactose + H2O -> ?; Homo sapiens [Mozzi 2012]
- alpha(2-6)-sialyllactose + H2O -> sialic acid + lactose; Homo sapiens [Bigi 2010]
- alpha-N-acetylneuraminyl-(2->3)-beta-D-galactosyl-R -> ? (the enzyme is selective for alpha(2-3)-linked sialic acid); Saccharomyces boulardii (nom. inval.) [Sakarya 2014]
- alpha1-acid glycoprotein + H2O -> ?; Actinomyces viscosus [Teufel 1989]
- bovine brain gangliosides + H2O -> sialic acid + ?; influenza A virus [de Barros 2003]
- bovine submaxillary gland mucin + H2O -> sialic acid + ?; influenza A virus [de Barros 2003]
- colominic acid + H2O -> ?; Actinomyces viscosus [Teufel 1989]
- colominic acid + H2O -> sialic acid + ?; influenza A virus [de Barros 2003]
- fetuin + H2O -> ?; Actinomyces viscosus, H7N9 subtype, H7N9 subtype A/Shanghai/1/2013, H7N9 subtype A/Anhui/1/2013, Trypanosoma rangeli, Homo sapiens, influenza A virus, influenza B virus, influenza A virus H3N2 [Teufel 1989, Wu 2013, Zeuner 2014, Bonardi 2014a, Sultana 2014]
- fetuin + H2O -> sialic acid + ?; influenza B virus, influenza A virus [Katinger 2004a, de Barros 2003]
- ganglioside GD1a + H2O -> ?; Actinomyces viscosus, Homo sapiens [Teufel 1989, Bonardi 2014b]
- ganglioside GD1a + H2O -> ganglioside GM1 + sialic acid (i.e. NeuAcalpha(2-3)-Galbeta(1-3)-GalNAcbeta(1-4)-NeuAcalpha(2-3)-Galbeta(1-4)-Glcbeta(1-1)-Cer, isozyme Neu-3, no activity with Neu-1); Mus musculus, Homo sapiens [Wang 2004]
- ganglioside GD1a + H2O -> ganglioside GM1 + sialic acid (in transfected cells, mainly via cell-cell-interaction); Mus musculus [Papini 2004]
- ganglioside GM1 + H2O -> ?; Homo sapiens [Bonardi 2014b]
- ganglioside GM3 + H2O -> ?; Homo sapiens [Bonardi 2014b]
- ganglioside GM3 + H2O -> sialic acid + ? (in transfected cells, mainly via cell-cell-interaction); Mus musculus [Papini 2004]
- ganglioside GQ1b + H2O -> ?; Rattus norvegicus [Minami 2018]
- lactosyl-ceramide + H2O -> ?; Homo sapiens [Bonardi 2014b]
- monosialoganglioside GM3 + H2O -> ?; Homo sapiens [Mozzi 2012]
- N-acetylneuraminic acid-alpha-2,3-lactose + H2O -> ?; Actinomyces viscosus [Teufel 1989]
- N-acetylneuraminic acid-alpha-2,6-lactose + H2O -> ?; Actinomyces viscosus [Teufel 1989]
- orosomucoid + H2O -> sialic acid + ?; influenza A virus [de Barros 2003]
- polysialic acid + H2O -> sialic acid; Escherichia phage K1F [Morley 2009]

Substrates and products:
- both alpha2-3- and alpha2-6-linked sialosides are suitable substrates for NEU2 although it cleaves alpha2-3-linked sialosides more efficiently. Twenty 4-nitrophenyl-tagged alpha(2,3)- or alpha(2,6)-linked sialyl galactosides containing different terminal sialic acid forms including common N-acetylneuraminic acid, non-human N-glycolylneuraminic acid, 2-keto-3-deoxy-D-glycero-D-galacto-nonulosonic acid, or their C5-derivatives are used as substrates, overview; Homo sapiens [Li 2011a]
- colominic acid, and gangliosides GM1 and GD1 are poor substrates; Entamoeba histolytica [Nok 2003a]
- does not hydrolyze the monomeric and dimeric sialic acid with alpha-linked trifluoromethylumbelliferyl significantly over a 2 h period; Escherichia phage K1F [Morley 2009]
- egg or Madin Darby canine kidney cell isolated virus strains tend to exhibit highest activity against 3'-sialyl-bound sialic acid whereas Vero isolated strain favour 6'-sialyl-(N-acetyllactosamine)-bound sialic acid; influenza A virus, influenza B virus [Katinger 2004b]
- enzyme agglutinates erythrocytes from human blood; influenza A virus [de Barros 2003]
- ganglioside GM1 and bovine serum albumin are poor substrates, no activity with 4-methylumbelliferyl-alpha-3-deoxy-D-glycero-D-galacto-2-nonulosonic acid; Patiria pectinifera [Iriyama 2000]
- ganglioside substrate specificity of the isozymes, overview; Mus musculus, Homo sapiens [Wang 2004]
- hardly any activities on alpha(2-6)-sialyllactose and ganglioside GM1 and GM2; Homo sapiens [Ha 2005]
- in addition to hydrolysis, enzyme catalyzes transglycosylation of sialyl residues to lactose. Km value and kcat value for sialyl transfer from 4-nitrophenyl alpha-sialoside are 5.8 mM and 6.77 per s, for sialyl transfer from (trifluoromethyl)umbelliferyl alpha-sialoside 0.26 mM and 15.7 per s, respectively; Trypanosoma cruzi [Damager 2008]
- isoform Neu3a shows no activity with ganglioside GM1; Oreochromis niloticus [Chigwechokha 2014]
- isoform SiaBb1 preferentially hydrolyzes alpah2,3-linked sialic acid over alpha2,6-linked sialic acid from sialoglycan. Isoform SiaBb1 also has an SGNH hydrolase domain with sialate-O-acetylesterase activity; Bifidobacterium bifidum, Bifidobacterium bifidum JCM1254 [Ashida 2018]
- multifunctional enzyme with sialidase, receptor-binding, and fusion promotion activities; Avian orthoavulavirus 1, Avian orthoavulavirus 1 Kansas [Ferreira 2004]
- neuraminidase substrate specificity study of human and avian influenza A viruses, using a library of twenty alpha23- or alpha26-linked para-nitrophenol-tagged sialylgalactosides and thirty-seven strains of human and avian influenza A viruses, overview. Neuraminidases of all viruses tested cleave both alpha2-3- and alpha2-6-linked sialosides but prefer alpha23-linked ones and the activity is dependent on the terminal sialic acid structure; influenza A virus [Li 2011b]
- no activity with 4-nitrophenyl butyrate, 4-nitrophenyl valerate, 4-nitrophenyl decanoate, 4-nitrophenyl palmitate, and 4-nitrophenyl phosphate; Bifidobacterium bifidum, Bifidobacterium bifidum JCM1254 [Ashida 2018]
- no activity with mucin, colominic acid, gangliosides and fetuin; Oryzias latipes [Shiozaki 2014]
- no activity with sialyl-alpha-(2-8)-sialic acid; Clostridium perfringens, Paenarthrobacter ureafaciens, Vibrio cholerae serotype O1 [Inoue 2001]
- no cleavage of 4-nitrophenyl O-[5-(2-methoxyacetamido)-3,5-dideoxy-D-glycero-alpha-D-galacto-2-nonulopyranosylonic acid]-(2-3)-O-beta-D-galactopyranoside and 4-nitrophenyl O-[5-(2-methoxyacetamido)-3,5-dideoxy-D-glycero-alpha-D-galacto-2-nonulopyranosylonic acid]-(2-6)-O-beta-D-galactopyranoside; Clostridium perfringens [Cao 2009]
- plaque formation on MDCK and Vero cells at different temperatures, investigation of influence of different hemagglutinin and neuraminidase combinations on enzyme activity; influenza B virus [Katinger 2004a]
- plaque formation on MDCK and Vero cells, investigation of influence of different hemagglutinin and neuraminidase combinations on enzyme activity; influenza B virus [Katinger 2004a]
- preference for terminally (2-3)-sialylated substrates, gangliosides GD1a, GD1b, and GT1b are poor substrates; Cricetulus griseus [Muething 2001]
- presence of Clostridium perfringens neuraminidase up-regulates expression of interleukin-8 mRNA and protein in lung epithelial A459 and NCI-H292 cells. Enzyme significantly up-regulates IL-8 promoter activity as well as nuclear factor-kappaB reporter activity. Inhibition of nuclear factor-kappaB signaling suppresses interleukin-8 mRNA expression induced by the neuraminidase; Clostridium perfringens [Kuroiwa 2009]
- sialidase activities are not observed towards various sialoglycoconjugates; Oreochromis niloticus [Chigwechokha 2014]
- siladiases possess activity against an alpha-2,3-specific linkage, an alpha-2,6-specific linkage, and an alpha-2,8-specific linkage. The observed activity is in the following order: alpha-2,3 > alpha-2,6 > alpha-2,8 sialic acid linkages; Clostridium perfringens, Clostridium perfringens CN3718 [Li 2014]
- spontaneous hydrolysis of pyridinium salts of alpha-D-N-acetylneuraminic acid occurs via 2 different ways, effects on the enzymic reaction mechanism are investigated; influenza A virus [Chou 2000]
- substrate recognition of the membrane-associated sialidase NEU3 requires a hydrophobic aglycone, two-site model for enzyme recognition, requiring interaction at both the Neu5Ac residue and the hydrophobic aglycone. Evaluation of series of 11 synthetic trisaccharides. NEU3 substrate activity is directly dependent upon the hydrophobicity of the aglycone but has no apparent requirement for features of the ceramide headgroup. Trisaccharides with incorporated azide groups in the Neu5Ac residue at either C9 or the N5-Ac position are substrates, and in the case of the N5-azidoacetyl derivative, the activity is superior to that of GM3. Incorporation of larger aryl groups is tolerated only at C9, but not at N5-Ac; Homo sapiens [Sandbhor 2011]
- substrate specificity; Pasteurella multocida [Mizan 2000]
- substrate specificity of the viral enzyme with sialic acid, methyl 3'-sialyllactoside, methyl 6'-sialyllactoside, ligand conformations, enzyme-ligand interactions, and loop flexibility, analyzed by molecular docking and molecular dynamics simulations, and molecular modeling, overview. Methyl 3'-sialyllactoside has only weak interactions with the 150-loop, whereas the enzyme N1-methyl 6'-sialyllactoside complex shows strong interactions. The avian neuraminidase N1 preferentially cleaves sialic acid from alpha-(2-3)-Gal glycoconjugates over alpha-(2-6)-Gal, also due to the altered flexibility of loops in and around the active site; influenza A virus [Raab 2011]
- substrate specificity, no or poor activity with ganglioside GM1, colominic acid, and alpha(2-6')-sialyllactose; Pasteurella multocida [Mizan 2000]
- the dimers Neu5Gcalpha-(2-8)-Neu5Ac and Neu5Gcalpha-(2-8)-Neu5Gc are poor substrates; Crassostrea virginica [Inoue 2001]
- the enzyme also performs transglycosylation reactions; Trypanosoma cruzi [Amaya 2004]
- the enzyme catalyses the alpha-(2,3)-sialylation of non-reducing terminal beta-galactose residues, it is largely intolerant of substitution of the galactose 2 and 4 positions whereas substitution of the galactose 6 position is well tolerated, even the addition of a bulky sugar residue, glucose or galactose, does not impact negatively on TcTS binding and turnover, which highlights the potential of internal 6-substituted galactose residues to serve as enzyme acceptor substrates, substrate binding mode and site, overview; Trypanosoma cruzi [Harrison 2011]
- the enzyme cleaves sialic acids from RBC ghosts of sheep, horse, goat, cattle, pig and mice as well as mouse brain cells; Clostridium chauvoei, Clostridium chauvoei Jakari [Useh 2006]
- the enzyme has no activities toward other substrates with beta-linkages or lacking sialic acid in the glycan moieties, including 4-methylumbelliferyl alpha- or 4-methylumbelliferyl beta-D-galactopyranoside, 4-nitrophenyl alpha- or 4-nitrophenyl beta-D-galactopyranoside, 2-nitrophenyl alpha-or 2-nitrophenyl beta-D-galactopyranoside, 3-nitrophenyl D-galactopyranoside, 4-nitrophenyl alpha- or 4-nitrophenyl beta-D-glucopyranoside, 4-nitrophenyl alpha- or 4-nitrophenyl beta-D-mannopyranoside, 4-nitrophenyl alpha-L-mannopyranoside, 4-nitrophenyl beta D-mannopyranoside, 4-nitrophenyl 2-acetylamino-2-deoxy-alpha- or 4-nitrophenyl 2-acetylamino-2-deoxy-beta-D-galactopyranoside, and 4-nitrophenyl 2-acetylamino-2-deoxy-beta-D-glucopyranoside; Bacteroides fragilis, Bacteroides fragilis NCTC 9343 [Guo 2018]
- the enzyme hydrolyzes alpha2-3- and alpha2-6-linked sialyllactose, as well as alpha2-8-linked disaccharides and polysaccharides, but with a preference for alpha2-8-linked saccharides over alpha2-3- and alpha2-6-linked substrates; Bacteroides fragilis, Bacteroides fragilis NCTC 9343 [Guo 2018]
- the enzyme is inactive towards Neu5,9Ac2(alpha2,6)-lactose, colomic acid and the gangliosides GM1, and GDI; Trypanosoma vivax, Trypanosoma vivax Agai, Trypanosoma vivax Agari [Buratai 2006]
- the enzyme prefers cleaving alpha2,3- over alpha2,6-linked sialic acids; influenza A virus H1N1, influenza A virus H5N1 [Du 2018]
- the enzyme shows higher activity on alpha2,3-linked sialic acid than alpha2,6-linked; influenza A virus [Onsirisakul 2014]
- the key catalytic residues of the enzyme consist of the general acid-base D50 and the nucleophilic Y370-E225 pair, molecular modeling to predict residues involved in the recognition and hydrolysis of glycolipid substrates, homology modeling and molecular docking of NEU3, overview; Homo sapiens [Albohy 2010]

References:
[Teufel 1989] Teufel, M.; Roggentin, P.; Schauer, R. Properties of sialidase isolated from Actinomyces viscosus DSM 43798 (1989), Biol. Chem. Hoppe-Seyler, 370, 435-443.
[Miyagi 1999] Miyagi, T.; Wada, T.; Iwamatsu, A.; Hata, K.; Yoshikawa, Y.; Tokuyama, S.; Sawada, M. Molecular cloning and characterization of a plasma membrane-associated sialidase specific for gangliosides (1999), J. Biol. Chem., 274, 5004-5011.
[Katinger 2004a] Katinger, D.; Romanova, J.; Ferko, B.; Fekete, H.; Egorov, A. Effect of a single mutation in neuraminidase on the properties of Influenza B virus isolates (2004), Arch. Virol., 149, 173-181.
[Inoue 2001] Inoue, S.; Lin, S.L.; Inoue, Y.; Groves, D.R.; Thomson, R.J.; von Itzstein, M.; Pavlova, N.V.; Li, S.C.; Li, Y.T. A unique sialidase that cleaves the Neu5Gcalpha2->5-OglycolylNeu5Gc linkage: comparison of its specificity with that of three microbial sialidases toward four sialic acid dimers (2001), Biochem. Biophys. Res. Commun., 280, 104-109.
[Wang 2004] Wang, P.; Zhang, J.; Bian, H.; Wu, P.; Kuvelkar, R.; Kung, T.T.; Crawley, Y.; Egan, R.W.; Billah, M.M. Induction of lysosomal and plasma membrane-bound sialidases in human T-cells via T-cell receptor (2004), Biochem. J., 380, 425-433.
[Muething 2001] Muething, J.; Burg, M. Characterization of cytosolic sialidase from Chinese hamster ovary cells: part II. Substrate specificity for gangliosides (2001), Carbohydr. Res., 330, 347-356.
[Iriyama 2000] Iriyama, N.; Takeuchi, N.; Shiraishi, T.; Izumi, K.; Sawada, M.T.; Takahashi, N.; Furuhata, K.; Ogura, H.; Uda, Y. Enzymatic properties of sialidase from the ovary of the starfish, Asterina pectinifera (2000), Comp. Biochem. Physiol. B, 126, 561-569.
[Abrashev 2000] Abrashev, I.; Dulguerova, G. Neuraminidases (sialidases) from bacterial origin (2000), Exp. Pathol. Parasitol., 4, 35-40.
[de Barros 2003] de Barros, J.F., Jr.; Sales Alviano, D.; da Silva, M.H.; Dutra Wigg, M.; Sales Alviano, C.; Schauer, R.; dos Santos Silva Couceiro, J.N. Characterization of sialidase from an influenza A (H3N2) virus strain: kinetic parameters and substrate specificity (2003), Intervirology, 46, 199-206.
[Chou 2000] Chou, D.T.H.; Watson, J.N.; Scholte, A.A.; Borgford, T.J.; Bennet, A.J. Effect of neutral pyridine leaving groups on the mechanisms of influenza type A viral sialidase-catalyzed and spontaneous hydrolysis reactions of alpha-D-N-acetylneuraminides (2000), J. Am. Chem. Soc., 122, 8357-8364.
[Mizan 2000] Mizan, S.; Henk, A.; Stallings, A.; Maier, M.; Lee, M.D. Cloning and characterization of sialidases with 2-6' and 2-3' sialyl lactose specificity from Pasteurella multocida (2000), J. Bacteriol., 182, 6874-6883.
[Lukong 2001] Lukong, K.E.; Seyrantepe, V.; Landry, K.; Trudel, S.; Ahmad, A.; Gahl, W.A.; Lefrancois, S.; Morales, C.R.; Pshezhetsky, A.V. Intracellular distribution of lysosomal sialidase is controlled by the internalization signal in its cytoplasmic tail (2001), J. Biol. Chem., 276, 46172-46181.
[Papini 2004] Papini, N.; Anastasia, L.; Tringali, C.; Croci, G.; Bresciani, R.; Yamaguchi, K.; Miyagi, T.; Preti, A.; Prinetti, A.; Prioni, S.; Sonnino, S.; Tettamanti, G.; Venerando, B.; Monti, E. The plasma membrane-associated sialidase MmNEU3 modifies the ganglioside pattern of adjacent cells supporting its involvement in cell-to-cell interactions (2004), J. Biol. Chem., 279, 16989-16995.
[Ferreira 2004] Ferreira, L.; Munoz-Barroso, I.; Marcos, F.; Shnyrov, V.L.; Villar, E. Sialidase, receptor-binding and fusion-promotion activities of Newcastle disease virus haemagglutinin-neuraminidase glycoprotein: a mutational and kinetic study (2004), J. Gen. Virol., 85, 1981-1988.
[Nok 2003a] Nok, A.J.; Rivera, W. Characterization of sialidase from Entamoaeba hystolitica and possible pathogenic role in amebiasis (2003), Parasitol. Res., 89, 302-307.
[Amaya 2004] Amaya, M.F.; Watts, A.G.; Damager, I.; Wehenkel, A.; Nguyen, T.; Buschiazzo, A.; Paris, G.; Frasch, A.C.; Withers, S.G.; Alzari, P.M. Structural insights into the catalytic mechanism of Trypanosoma cruzi trans-sialidase (2004), Structure, 12, 775-784.
[Katinger 2004b] Katinger, D.; Mochalova, L.; Chinarev, A.; Bovin, N.; Romanova, J. Specificity of neuraminidase activity from influenza viruses isolated in different hosts tested with novel substrates (2004), Arch. Virol., 149, 2131-2140.
[Christensen 2005] Christensen, S.; Egebjerg, J. Cloning, expression and characterization of a sialidase gene from Arthrobacter ureafaciens (2005), Biotechnol. Appl. Biochem., 41, 225-231.
[Buratai 2006] Buratai, L.B.; Nok, A.J.; Ibrahim, S.; Umar, I.A.; Esievo, K.A. Characterization of sialidase from bloodstream forms of Trypanosoma vivax (2006), Cell Biochem. Funct., 24, 71-77.
[Chavas 2005] Chavas, L.M.; Tringali, C.; Fusi, P.; Venerando, B.; Tettamanti, G.; Kato, R.; Monti, E.; Wakatsuki, S. Crystal structure of the human cytosolic sialidase Neu2. Evidence for the dynamic nature of substrate recognition (2005), J. Biol. Chem., 280, 469-475.
[Watts 2006] Watts, A.G.; Oppezzo, P.; Withers, S.G.; Alzari, P.M.; Buschiazzo, A. Structural and kinetic analysis of two covalent sialosyl-enzyme intermediates on Trypanosoma rangeli sialidase (2006), J. Biol. Chem., 281, 4149-4155.
[Ha 2005] Ha, K.; Cho, S.; Kang, S.; Kim, Y.; Kim, J.; Kim, C. Cloning of human liver cytosolic sialidase from genomic DNA using splicing by overlap extension and its characterization (2005), J. Microbiol. Biotechnol., 15, 722-727.
[Yamaguchi 2006] Yamaguchi, K.; Hata, K.; Wada, T.; Moriya, S.; Miyagi, T. Epidermal growth factor-induced mobilization of a ganglioside-specific sialidase (NEU3) to membrane ruffles (2006), Biochem. Biophys. Res. Commun., 346, 484-490.
[Moon 2007] Moon, S.K.; Cho, S.H.; Kim, K.W.; Jeon, J.H.; Ko, J.H.; Kim, B.Y.; Kim, C.H. Overexpression of membrane sialic acid-specific sialidase Neu3 inhibits matrix metalloproteinase-9 expression in vascular smooth muscle cells (2007), Biochem. Biophys. Res. Commun., 356, 542-547.
[Magesh 2008] Magesh, S.; Moriya, S.; Suzuki, T.; Miyagi, T.; Ishida, H.; Kiso, M. Design, synthesis, and biological evaluation of human sialidase inhibitors. Part 1: selective inhibitors of lysosomal sialidase (NEU1) (2008), Bioorg. Med. Chem. Lett., 18, 532-537.
[Useh 2006] Useh, N.M.; Ajanusi, J.O.; Esievo, K.A.; Nok, A.J. Characterization of a sialidase (neuraminidase) isolated from Clostridium chauvoei (Jakari strain) (2006), Cell Biochem. Funct., 24, 347-352.
[Burnaugh 2008] Burnaugh, A.M.; Frantz, L.J.; King, S.J. Growth of Streptococcus pneumoniae on human glycoconjugates is dependent upon the sequential activity of bacterial exoglycosidases (2008), J. Bacteriol., 190, 221-230.
[Nan 2007] Nan, X.; Carubelli, I.; Stamatos, N.M. Sialidase expression in activated human T lymphocytes influences production of IFN-gamma (2007), J. Leukoc. Biol., 81, 284-296.
[Magesh 2006] Magesh, S.; Suzuki, T.; Miyagi, T.; Ishida, H.; Kiso, M. Homology modeling of human sialidase enzymes NEU1, NEU3 and NEU4 based on the crystal structure of NEU2: hints for the design of selective NEU3 inhibitors (2006), J. Mol. Graph. Model., 25, 196-207.
[Yoshizumi 2007] Yoshizumi, S.; Suzuki, S.; Hirai, M.; Hinokio, Y.; Yamada, T.; Yamada, T.; Tsunoda, U.; Aburatani, H.; Yamaguchi, K.; Miyagi, T.; Oka, Y. Increased hepatic expression of ganglioside-specific sialidase, NEU3, improves insulin sensitivity and glucose tolerance in mice (2007), Metab. Clin. Exp., 56, 420-429.
[Hinek 2008] Hinek, A.; Bodnaruk, T.D.; Bunda, S.; Wang, Y.; Liu, K. Neuraminidase-1, a subunit of the cell surface elastin receptor, desialylates and functionally inactivates adjacent receptors interacting with the mitogenic growth factors PDGF-BB and IGF-2 (2008), Am. J. Pathol., 173, 1042-1056.
[Kuroiwa 2009] Kuroiwa, A.; Hisatsune, A.; Isohama, Y.; Katsuki, H. Bacterial neuraminidase increases IL-8 production in lung epithelial cells via NF-kappaB-dependent pathway (2009), Biochem. Biophys. Res. Commun., 379, 754-759.
[Damager 2008] Damager, I.; Buchini, S.; Amaya, M.F.; Buschiazzo, A.; Alzari, P.; Frasch, A.C.; Watts, A.; Withers, S.G. Kinetic and mechanistic analysis of Trypanosoma cruzi trans-sialidase reveals a classical ping-pong mechanism with acid/base catalysis (2008), Biochemistry, 47, 3507-3512.
[Demir 2009] Demir, O.; Roitberg, A. Modulation of catalytic function by differential plasticity of an active site: case study of Trypanosoma cruzi trans-sialidase and Trypanosoma rangeli sialidase (2009), Biochemistry, 48, 3398-3406.
[Jin 2008] Jin, U.H.; Ha, K.T.; Kim, K.W.; Chang, Y.C.; Lee, Y.C.; Ko, J.H.; Kim, C.H. Membrane type sialidase inhibits the megakaryocytic differentiation of human leukemia K562 cells (2008), Biochim. Biophys. Acta, 1780, 757-763.
[Yogalingam 2008] Yogalingam, G.; Bonten, E.J.; van de Vlekkert, D.; Hu, H.; Moshiach, S.; Connell, S.A.; dAzzo, A. Neuraminidase 1 is a negative regulator of lysosomal exocytosis (2008), Dev. Cell, 15, 74-86.
[Gadhoum 2008] Gadhoum, S.Z.; Sackstein, R. CD15 expression in human myeloid cell differentiation is regulated by sialidase activity (2008), Nat. Chem. Biol., 4, 751-757.
[Magesh 2009] Magesh, S.; Savita, V.; Moriya, S.; Suzuki, T.; Miyagi, T.; Ishida, H.; Kiso, M. Human sialidase inhibitors: design, synthesis, and biological evaluation of 4-acetamido-5-acylamido-2-fluoro benzoic acids (2009), Bioorg. Med. Chem., 17, 4595-4603.
[Bigi 2010] Bigi, A.; Morosi, L.; Pozzi, C.; Forcella, M.; Tettamanti, G.; Venerando, B.; Monti, E.; Fusi, P. Human sialidase NEU4 long and short are extrinsic proteins bound to outer mitochondrial membrane and the endoplasmic reticulum, respectively (2010), Glycobiology, 20, 148-157.
[Parker 2009] Parker, D.; Soong, G.; Planet, P.; Brower, J.; Ratner, A.J.; Prince, A. The NanA neuraminidase of Streptococcus pneumoniae is involved in biofilm formation (2009), Infect. Immun., 77, 3722-3730.
[Morley 2009] Morley, T.J.; Willis, L.M.; Whitfield, C.; Wakarchuk, W.W.; Withers, S.G. A new sialidase mechanism: bacteriophage K1F endo-sialidase is an inverting glycosidase (2009), J. Biol. Chem., 284, 17404-17410.
[Wang 2009b] Wang, J.; Wu, G.; Miyagi, T.; Lu, Z.H.; Ledeen, R.W. Sialidase occurs in both membranes of the nuclear envelope and hydrolyzes endogenous GD1a (2009), J. Neurochem., 111, 547-554.
[Cao 2009] Cao, H.; Li, Y.; Lau, K.; Muthana, S.; Yu, H.; Cheng, J.; Chokhawala, H.A.; Sugiarto, G.; Zhang, L.; Chen, X. Sialidase substrate specificity studies using chemoenzymatically synthesized sialosides containing C5-modified sialic acids (2009), Org. Biomol. Chem., 7, 5137-5145.
[Hu 2010] Hu, S.; Wang, T.; Liu, Y.; Meng, C.; Wang, X.; Wu, Y.; Liu, X. Identification of a variable epitope on the Newcastle disease virus hemagglutinin-neuraminidase protein (2010), Vet. Microbiol., 140, 92-97.
[Kim 2011] Kim, S.; Oh, D.B.; Kang, H.A.; Kwon, O. Features and applications of bacterial sialidases (2011), Appl. Microbiol. Biotechnol., 91, 1-15.
[Sandbhor 2011] Sandbhor, M.S.; Soya, N.; Albohy, A.; Zheng, R.B.; Cartmell, J.; Bundle, D.R.; Klassen, J.S.; Cairo, C.W. Substrate recognition of the membrane-associated sialidase NEU3 requires a hydrophobic aglycone (2011), Biochemistry, 50, 6753-6762.
[Albohy 2010] Albohy, A.; Li, M.D.; Zheng, R.B.; Zou, C.; Cairo, C.W. Insight into substrate recognition and catalysis by the human neuraminidase 3 (NEU3) through molecular modeling and site-directed mutagenesis (2010), Glycobiology, 20, 1127-1138.
[Raab 2011] Raab, M.; Tvaroska, I. The binding properties of the H5N1 influenza virus neuraminidase as inferred from molecular modeling (2011), J. Mol. Model., 17, 1445-1456.
[Li 2011a] Li, Y.; Cao, H.; Yu, H.; Chen, Y.; Lau, K.; Qu, J.; Thon, V.; Sugiarto, G.; Chen, X. Identifying selective inhibitors against the human cytosolic sialidase NEU2 by substrate specificity studies (2011), Mol. Biosyst., 7, 1060-1072.
[Harrison 2011] Harrison, J.A.; Kartha, K.P.; Fournier, E.J.; Lowary, T.L.; Malet, C.; Nilsson, U.J.; Hindsgaul, O.; Schenkman, S.; Naismith, J.H.; Field, R.A. Probing the acceptor substrate binding site of Trypanosoma cruzi trans-sialidase with systematically modified substrates and glycoside libraries (2011), Org. Biomol. Chem., 9, 1653-1660.
[Li 2011b] Li, Y.; Cao, H.; Dao, N.; Luo, Z.; Yu, H.; Chen, Y.; Xing, Z.; Baumgarth, N.; Cardona, C.; Chen, X. High-throughput neuraminidase substrate specificity study of human and avian influenza A viruses (2011), Virology, 415, 12-19.
[Sakarya 2014] Sakarya, S.; Gunay, N. Saccharomyces boulardii expresses neuraminidase activity selective for alpha2,3-linked sialic acid that decreases Helicobacter pylori adhesion to host cells (2014), APMIS, 122, 941-950.
[Li 2014] Li, J.; McClane, B.A. The sialidases of Clostridium perfringens type D strain CN3718 differ in their properties and sensitivities to inhibitors (2014), Appl. Environ. Microbiol., 80, 1701-1709.
[Wu 2013] Wu, Y.; Bi, Y.; Vavricka, C.J.; Sun, X.; Zhang, Y.; Gao, F.; Zhao, M.; Xiao, H.; Qin, C.; He, J.; Liu, W.; Yan, J.; Qi, J.; Gao, G.F. Characterization of two distinct neuraminidases from avian-origin human-infecting H7N9 influenza viruses (2013), Cell Res., 23, 1347-1355.
[Zeuner 2014] Zeuner, B.; Luo, J.; Nyffenegger, C.; Aumala, V.; Mikkelsen, J.D.; Meyer, A.S. Optimizing the biocatalytic productivity of an engineered sialidase from Trypanosoma rangeli for 3-sialyllactose production (2014), Enzyme Microb. Technol., 55, 85-93.
[Shiozaki 2014] Shiozaki, K.; Ryuzono, S.; Matsushita, N.; Ikeda, A.; Takeshita, K.; Chigwechokha, P.K.; Komatsu, M.; Miyagi, T. Molecular cloning and biochemical characterization of medaka (Oryzias latipes) lysosomal neu4 sialidase (2014), Fish Physiol. Biochem., 40, 1461-1472.
[Chigwechokha 2014] Chigwechokha, P.K.; Komatsu, M.; Itakura, T.; Shiozaki, K. Nile Tilapia Neu3 sialidases: molecular cloning, functional characterization and expression in Oreochromis niloticus (2014), Gene, 552, 155-164.
[Albohy 2015] Albohy, A.; Richards, M.R.; Cairo, C.W. Mapping substrate interactions of the human membrane-associated neuraminidase, NEU3, using STD NMR (2015), Glycobiology, 25, 284-293.
[Cross 2012] Cross, A.S.; Hyun, S.W.; Miranda-Ribera, A.; Feng, C.; Liu, A.; Nguyen, C.; Zhang, L.; Luzina, I.G.; Atamas, S.P.; Twaddell, W.S.; Guang, W.; Lillehoj, E.P.; Puche, A.C.; Huang, W.; Wang, L.X.; Passaniti, A.; Goldblum, S.E. NEU1 and NEU3 sialidase activity expressed in human lung microvascular endothelia: NEU1 restrains endothelial cell migration, whereas NEU3 does not (2012), J. Biol. Chem., 287, 15966-15980.
[Kurniyati 2013] Kurniyati, K.; Zhang, W.; Zhang, K.; Li, C. A surface-exposed neuraminidase affects complement resistance and virulence of the oral spirochaete Treponema denticola (2013), Mol. Microbiol., 89, 842-856.
[Khedri 2012] Khedri, Z.; Li, Y.; Cao, H.; Qu, J.; Yu, H.; Muthana, M.M.; Chen, X. Synthesis of selective inhibitors against V. cholerae sialidase and human cytosolic sialidase NEU2 (2012), Org. Biomol. Chem., 10, 6112-6120.
[Bonardi 2014a] Bonardi, D.; Ravasio, V.; Borsani, G.; dAzzo, A.; Bresciani, R.; Monti, E.; Giacopuzzi, E. In silico identification of new putative pathogenic variants in the NEU1 sialidase gene affecting enzyme function and subcellular localization (2014), PLoS ONE, 9, e104229.
[Bonardi 2014b] Bonardi, D.; Papini, N.; Pasini, M.; Dileo, L.; Orizio, F.; Monti, E.; Caimi, L.; Venerando, B.; Bresciani, R. Sialidase NEU3 dynamically associates to different membrane domains specifically modifying their ganglioside pattern and triggering Akt phosphorylation (2014), PLoS ONE, 9, e99405.
[Mozzi 2012] Mozzi, A.; Mazzacuva, P.; Zampella, G.; Forcella, M.E.; Fusi, P.A.; Monti, E. Molecular insight into substrate recognition by human cytosolic sialidase NEU2 (2012), Proteins, 80, 1123-1132.
[Sultana 2014] Sultana, I.; Yang, K.; Getie-Kebtie, M.; Couzens, L.; Markoff, L.; Alterman, M.; Eichelberger, M.C. Stability of neuraminidase in inactivated influenza vaccines (2014), Vaccine, 32, 2225-2230.
[Onsirisakul 2014] Onsirisakul, N.; Nakakita, S.; Boonarkart, C.; Kongchanagul, A.; Suptawiwat, O.; Puthavathana, P.; Chaichuen, K.; Kittiniyom, K.; Suzuki, Y.; Auewarakul, P. Substrate specificity of avian influenza H5N1 neuraminidase (2014), World J. Virol., 3, 30-36.
[Guo 2018] Guo, L.; Chen, X.; Xu, L.; Xiao, M.; Lu, L. Enzymatic synthesis of 6-sialyllactose, a dominant sialylated human milk oligosaccharide, by a novel exo-alpha-sialidase from Bacteroides fragilis NCTC9343 (2018), Appl. Environ. Microbiol., 84, e00071-18 .
[Ashida 2018] Ashida, H.; Tanigawa, K.; Kiyohara, M.; Katoh, T.; Katayama, T.; Yamamoto, K. Bifunctional properties and characterization of a novel sialidase with esterase activity from Bifidobacterium bifidum (2018), Biosci. Biotechnol. Biochem., 82, 2030-2039 .
[Minami 2018] Minami, A.; Ishii, A.; Shimba, S.; Kano, T.; Fujioka, E.; Sai, S.; Oshio, N.; Ishibashi, S.; Takahashi, T.; Kurebayashi, Y.; Kanazawa, H.; Yuki, N.; Otsubo, T.; Ikeda, K.; Suzuki, T. Down-regulation of glutamate release from hippocampal neurons by sialidase (2018), J. Biochem., 163, 273-280 .
[Du 2018] Du, W.; Dai, M.; Li, Z.; Boons, G.J.; Peeters, B.; van Kuppeveld, F.J.M.; de Vries, E.; de Haan, C.A.M. Substrate binding by the second sialic acid-binding site of influenza A virus N1 neuraminidase contributes to enzymatic activity (2018), J. Virol., 92, e01243-18.